Trioxsalen Drug Metabolism Action Pathway (PW145562)

Organism: Homo sapiens
Category: Drug Action

Compounds and other labels in the diagram:
Trioxsalen